A drug

Efficacy:
- Protectant (topical)

Name of this drug: Collodion (USP)
KEGG drug D06441

Classification:
- Risk category of Japanese OTC drugs > Third-class OTC drugs > Inorganic and organic chemicals > Collodion

Cross-references:
- CAS: 9004-70-0
- PubChem: 47208097
- NIKKAJI: J1.308K
- » Japanese version   » Back
